14 reactions in ModelSEED biochemistry, ordered through shared intermediates.

1. RXN-12397.c (rxn22866): H2O + Xyloglucan <=> XXXG xyloglucan oligosaccharide + XXLG xyloglucan oligosaccharide + XLXG xyloglucan oligosaccharide + XLLG xyloglucan oligosaccharide. EC 3.2.1.155
2. isoprimeverose-producing oligoxyloglucan hydrolase (rxn17905): 3 H2O + XXXG xyloglucan oligosaccharide => beta-D-Glucose + 3 Xyl-alpha(1,6)-Glc. EC 3.2.1.120
3. isoprimeverose alpha-xylosidase (rxn22870): H2O + Xyl-alpha(1,6)-Glc <=> beta-D-Glucose + alpha-D-Xylose. EC 3.2.1.177; dG'0 -1.6 +/- 0.4 kcal/mol (eQuilibrator)
4. unnamed reaction (rxn42347): H2O + Xyl-alpha(1,6)-Glc <=> D-Glucose + alpha-D-Xylose. EC 3.2.1.177; dG'0 -1.7 +/- 0.4 kcal/mol (eQuilibrator)
5. unnamed reaction (rxn43726): H2O + Xyloglucan <=> XLXG xyloglucan oligosaccharide + XLFG xyloglucan oligosaccharide + XXFG xyloglucan oligosaccharide. EC 3.2.1.151
6. xyloglucan XLXG oligosaccharide beta-galactosidase (rxn22868): H2O + XLXG xyloglucan oligosaccharide <=> beta D-Galactose + XXXG xyloglucan oligosaccharide. EC 3.2.1.23; dG'0 -3.1 +/- 0.5 kcal/mol (eQuilibrator)
7. unnamed reaction (rxn46019): 3 H2O + XXXG xyloglucan oligosaccharide => D-Glucose + 3 Xyl-alpha(1,6)-Glc. EC 3.2.1.120; dG'0 -9.8 +/- 2.0 kcal/mol (dGPredictor)
8. xyloglucan XXLG oligosaccharide beta-galactosidase (rxn22867): H2O + XXLG xyloglucan oligosaccharide <=> beta D-Galactose + XXXG xyloglucan oligosaccharide. EC 3.2.1.23; dG'0 -3.1 +/- 0.5 kcal/mol (eQuilibrator)
9. xyloglucan XXLG oligosaccharide beta-galactosidase (rxn45200): H2O + XXLG xyloglucan oligosaccharide <=> Galactose + XXXG xyloglucan oligosaccharide. dG'0 -1.6 +/- 0.6 kcal/mol (eQuilibrator)
10. xyloglucan XLXG oligosaccharide beta-galactosidase (rxn47944): H2O + XLXG xyloglucan oligosaccharide <=> Galactose + XXXG xyloglucan oligosaccharide. dG'0 -1.6 +/- 0.6 kcal/mol (eQuilibrator)
11. xyloglucan XLLG oligosaccharide beta-galactosidase (rxn22869): 2 H2O + XLLG xyloglucan oligosaccharide => 2 beta D-Galactose + XXXG xyloglucan oligosaccharide. EC 3.2.1.23
12. unnamed reaction (rxn43462): H2O + XLFG xyloglucan oligosaccharide <=> L-Fucose + XLLG xyloglucan oligosaccharide. EC 3.2.1.51; dG'0 -3.0 +/- 0.6 kcal/mol (eQuilibrator)
13. xyloglucan XLLG oligosaccharide beta-galactosidase (rxn45012): 2 H2O + XLLG xyloglucan oligosaccharide => 2 Galactose + XXXG xyloglucan oligosaccharide
14. unnamed reaction (rxn45296): H2O + XXFG xyloglucan oligosaccharide <=> L-Fucose + XXLG xyloglucan oligosaccharide. dG'0 -3.0 +/- 0.6 kcal/mol (eQuilibrator)

Name of this MetaCyc pathway: xyloglucan degradation II (exoglucanase)
Classes: Xyloglucan Degradation; Polysaccharide Degradation; Polymeric Compound Degradation; Glycan Pathways; Carbohydrate Degradation; Degradation/Utilization/Assimilation